Ortholog: protein inturned
KEGG ortholog K22862
Symbol: INTU, CPLANE4, PDZD6

Genes in model organisms:
* Homo sapiens (human): INTU
* Drosophila melanogaster (fruit fly): in
* Rattus norvegicus (rat): Intu
